# GABAA receptor α1 subunit
Class: ligand-gated ion channel
Family: GABAA receptors
Genes: human GABRA1; mouse Gabra1; rat Gabra1

Ligands:
1. Endogenous: 5α-pregnan-3α-ol-20-one (allosteric modulator, potentiation, non-selective; human)
2. Endogenous: Zn2+ (allosteric modulator, inhibition, non-selective; human)
3. Endogenous: tetrahydrodeoxycorticosterone (allosteric modulator, potentiation, non-selective; human)
4. Approved drug: alprazolam (allosteric modulator, positive, non-selective; pEC50 7.4; human; PMID 12408715)
5. Approved drug: clonazepam (allosteric modulator, positive, non-selective; pKi 8.9; human; PMID 2551039)
6. Approved drug: diazepam (allosteric modulator, positive, non-selective; pKi 7.8; human; PMID 2551039)
7. Approved drug: flumazenil (allosteric modulator, antagonist, non-selective; pKi 9.1; human; Antagonist at α1 receptors, but allosteric modulator at other subtypes.; PMID 30275042)
8. Approved drug: flunitrazepam (allosteric modulator, positive, non-selective; pKi 8.3; human; PMID 8632757)
9. Approved drug: ganaxolone (allosteric modulator, potentiation; pEC50 6.6; human; PMID 9016329)
10. Approved drug: triazolam (allosteric modulator, positive; pKi 9.1; human; PMID 10633039)
11. Approved drug: triazolam (allosteric modulator, positive; pKd 9.0; human; PMID 18537233)
12. Approved drug: zolpidem (allosteric modulator, positive, selective; pKi 7.4-7.7; human; At very low concentrations, zolpidem seems to be selective, overall it is partially selective; PMID 8719414, 8813598, 30275042)
13. CGS8216 (agonist, inverse agonist, selective; pKi 10.3; human; PMID 10633039)
14. ZK93423 (agonist, partial agonist; pKi 9.0; human; PMID 9651158)
15. [3H]muscimol (agonist, full agonist, non-selective; human)
16. gaboxadol (agonist, non-selective; human)
17. isoguvacine (agonist, full agonist, non-selective; human)
18. isonipecotic acid (agonist, non-selective; human)
19. muscimol (agonist, full agonist, non-selective; human)
20. piperidine-4-sulphonic acid (agonist, full agonist, non-selective; human)
21. α3IA (allosteric modulator, inverse agonist, non-selective; human; PMID 30275042)
22. α5IA (allosteric modulator, inverse agonist, non-selective; human; PMID 30275042)
23. DMCM (allosteric modulator, inverse agonist, non-selective; human; PMID 20303942)
24. L838417 (allosteric modulator, antagonist, selective; human; PMID 30275042)
25. MRK016 (allosteric modulator, inverse agonist, non-selective; human)
26. RO4938581 (allosteric modulator, inverse agonist, non-selective; human)
27. Ro15-4513 (allosteric modulator, inverse agonist, non-selective; human)
28. Ro19-4603 (allosteric modulator, inverse agonist, non-selective; human)
29. TP003 (allosteric modulator, antagonist, non-selective; human)
30. TPA023 (allosteric modulator, antagonist, non-selective; human)
31. ZK93426 (allosteric modulator, antagonist, selective; human)
32. [11C]flumazenil (allosteric modulator, antagonist, non-selective; human)
33. [18F]fluoroethylflumazenil (allosteric modulator, non-selective; human)
34. [3H]CGS8216 (allosteric modulator, mixed, non-selective; human; agonist and antagonist)
35. [3H]flunitrazepam (allosteric modulator, positive, non-selective; human)
36. [3H]zolpidem (allosteric modulator, positive, non-selective; human)
37. bretazenil (allosteric modulator, full agonist, non-selective; human)
38. indiplon (allosteric modulator, full agonist, selective; human; high affinity)
39. ocinaplon (allosteric modulator, full agonist, selective; human)
40. [3H]gabazine (antagonist, non-selective; human)
41. bicuculline (antagonist; human)
42. gabazine (antagonist; human)
43. TBPS (channel blocker, non-selective; human)
44. [35S]TBPS (channel blocker, non-selective; human)
45. picrotoxin (channel blocker, non-selective; human)